Organism: Zea mays (Maize)

Sub-pathway: sucrose from D-fructose 6-phosphate and UDP-alpha-D-glucose
Step 1 of 2: Sucrose-phosphate synthase, gene SPS, UniProt P31927, EC 2.4.1.14
  beta-D-fructose 6-phosphate + UDP-alpha-D-glucose = sucrose 6(F)-phosphate + UDP + H(+) [RHEA:22172] PMID:1840396
  Regulation: Activity is regulated by phosphorylation and moderated by concentration of metabolites and light.
  Function: Plays a role in photosynthetic sucrose synthesis by catalyzing the rate-limiting step of sucrose biosynthesis from UDP-glucose and fructose- 6-phosphate (PubMed:1840396). Involved in the regulation of carbon partitioning in the leaves of plants (PubMed:1840396). May regulate the synthesis of sucrose and therefore play a major role as a limiting factor in the export of photoassimilates out of the leaf (PubMed:1840396). Plays a role for sucrose availability that is essential for plant growth and fiber elongation (PubMed:1840396).
  Evidence for the pathway: experimental (PMID:1840396)
Step 2 of 2: Sucrose-phosphatase 1, gene SPP1, UniProt Q9FQ11, EC 3.1.3.24
  sucrose 6(F)-phosphate + H2O = sucrose + phosphate [RHEA:19289]
  Cofactors: Mg(2+)
Step 2 of 2: Sucrose-phosphatase 2, gene SPP2, UniProt Q84ZX8, EC 3.1.3.24
  sucrose 6(F)-phosphate + H2O = sucrose + phosphate [RHEA:19289]
  Cofactors: Mg(2+)

Pathway: sucrose biosynthesis (glycan biosynthesis) in Zea mays (Maize).
